Pathway figure: VPA affects IL-12-, IL-15-, and IL-18-mediated IFNG production in NK cells
Paper: Exploring the Drug Repurposing Versatility of Valproic Acid as a Multifunctional Regulator of Innate and Adaptive Immune Cells. Rodolfo Soria-Castro, et al. J Immunol Res. 2019;2019:9678098. PMC6437734, F8
Candidate Homo sapiens genes, from OCR of the figure and alias matching: JAK2, JAK3, MYD88, STAT4, IFNG

Caption: VPA affects IL-12-, IL-15-, and IL-18-mediated IFN-γ production in NK cells. NK cells produce IFN-γ through signaling pathways that are activated by the presence of IL-12, IL-15, and IL-18. In response to IL-12, STAT4 is activated and STAT5 is phosphorylated, while IL-15 activates both STAT5 and the MAPK pathway and IL-18 induces NF-κB and the MAPK pathway. An intermediate of this path is p38 (not shown), which stabilizes the IFN-γ mRNA. This promotes a synergistic effect for the production of this cytokine. On the other hand, STAT5 activation promotes the expression of T-bet, recognized as the master regulator for IFN-γ expression. VPA also interferes with the production of this cytokine by reducing STAT5 phosphorylation and T-bet expression. Green arrows indicate the processes, molecules, or mediators in the signaling pathway that are augmented and/or promoted by VPA. Red arrows indicate processes, molecules, or mediators in the signaling pathway that are inhibited by VPA.
